Relations between molecules in a Homo sapiens pathway from PANTHER.
Pathway Commons derived these pairs by rule from the database's reactions. Any PMIDs belong to those reactions, and may not test the pair.

1D-myo-inositol 1,4,5-trisphosphate affects ITPR1 [PMID 13678960, 15343367, 33408296]; ITPR2; ITPR3 [PMID 13678960, 15343367].
diglyceride affects PRKCA, PRKCB, PRKCG, PRKCH, PRKCI, PRKCZ [PMID 13678960]; PRKCD [PMID 11399424, 11749377, 13678960, 16216232, 16678913]; PRKCE [PMID 11749377, 13678960, 16678913]; PRKCQ [PMID 13678960, 15221855, 15343367].
histamine affects GNA11, GNA14, GNAQ, GNB1, GNB2, GNB3, GNB4, GNB5, GNG10, GNG12, GNG2, GNG3, GNG4, GNG5, GNG7, GNG8, GNGT2; HRH1 [PMID 2419744, 11238657, 12147327, 16354729, 18360087, 23333628].
GTP(4-) affects PLCB1, PLCB2, PLCB3, PLCB4, PLCD1, PLCD4, PLCE1, PLCG1, PLCG2, PLCL1, PLCZ1.
fexofenadine affects GNA11, GNA14, GNAQ, GNB1, GNB2, GNB3, GNB4, GNB5, GNG10, GNG12, GNG2, GNG3, GNG4, GNG5, GNG7, GNG8, GNGT2; HRH1 [PMID 11238657].
Each of GNA11, GNA14, GNAQ changes the state of PLCB1, PLCB3 [PMID 1328213, 8316840, 9115251, 12039967]; PLCB2 [PMID 1328213, 8316840, 9115251, 10766244, 10779527, 12039967 and 2 more]; PLCB4, PLCD1, PLCD4, PLCE1, PLCG2, PLCL1, PLCZ1; PLCG1 [PMID 7513258, 9299537, 9681449, 10734310, 12761884].
GNB1 changes the state of PLCB1 [PMID 1328213, 8316840, 12039967, 17675482]; PLCB2 [PMID 1328213, 8316840, 10766244, 10779527, 12039967, 12716374 and 2 more]; PLCB3 [PMID 1328213, 8316840, 10669417, 12039967, 17675482]; PLCB4, PLCD1, PLCD4, PLCE1, PLCL1, PLCZ1; PLCG1 [PMID 1374684, 1381348, 1656221, 2466336, 2833705, 7517665 and 143 more]; PLCG2 [PMID 1374684, 1381348, 2466336, 2833705, 7517665, 7543144 and 135 more].
Each of GNB2, GNB3, GNB4, GNG10, GNG12, GNG3, GNG4, GNG5, GNG7, GNG8, GNGT2 changes the state of PLCB1, PLCB2, PLCB3, PLCB4, PLCD1, PLCD4, PLCE1, PLCL1, PLCZ1; PLCG1 [PMID 1374684, 1381348, 1656221, 2466336, 2833705, 7517665 and 143 more]; PLCG2 [PMID 1374684, 1381348, 2466336, 2833705, 7517665, 7543144 and 135 more].
GNB5 changes the state of PLCB1, PLCB3, PLCB4, PLCD1, PLCD4, PLCE1, PLCL1, PLCZ1; PLCB2 [PMID 10212262]; PLCG1 [PMID 1374684, 1381348, 1656221, 2466336, 2833705, 7517665 and 143 more]; PLCG2 [PMID 1374684, 1381348, 2466336, 2833705, 7517665, 7543144 and 135 more].
GNG2 changes the state of PLCB1 [PMID 1328213, 8316840, 12039967, 17675482]; PLCB2 [PMID 1328213, 8316840, 10212262, 10766244, 10779527, 12039967 and 3 more]; PLCB3 [PMID 1328213, 8316840, 10669417, 12039967, 17675482]; PLCB4, PLCD1, PLCD4, PLCE1, PLCL1, PLCZ1; PLCG1 [PMID 1374684, 1381348, 1656221, 2466336, 2833705, 7517665 and 143 more]; PLCG2 [PMID 1374684, 1381348, 2466336, 2833705, 7517665, 7543144 and 135 more].
Each of PLCB1, PLCB2, PLCB3 changes the state of ITPR1, ITPR2 [PMID 1333955, 1374290, 1376928, 1599430, 1644792, 1705565 and 26 more]; ITPR3 [PMID 1333955, 1374290, 1376928, 1599430, 1644792, 1705565 and 29 more]; PRKCA [PMID 1319997, 1333955, 1374290, 1376928, 1599430, 1644792 and 68 more]; PRKCB [PMID 1319997, 1333955, 1374290, 1376928, 1599430, 1644792 and 60 more]; PRKCD [PMID 1319997, 1333955, 1374290, 1376928, 1599430, 1644792 and 69 more]; PRKCE [PMID 1319997, 1333955, 1374290, 1376928, 1599430, 1644792 and 60 more]; PRKCG [PMID 1319997, 1333955, 1374290, 1376928, 1599430, 1644792 and 51 more]; PRKCH [PMID 1319997, 1333955, 1374290, 1376928, 1599430, 1644792 and 48 more]; PRKCI; PRKCQ [PMID 1319997, 1333955, 1374290, 1376928, 1599430, 1644792 and 62 more]; PRKCZ [PMID 7612269, 8034732, 11048639, 11118617, 11395409, 16861033].
PLCB4 changes the state of ITPR1, ITPR2 [PMID 1333955, 1644792, 2550068, 2841328, 7612269, 7890667 and 18 more]; ITPR3 [PMID 1333955, 1644792, 2550068, 2841328, 7612269, 7890667 and 21 more]; PRKCA [PMID 1333955, 1644792, 2550068, 2841328, 7612269, 7890667 and 26 more]; PRKCB [PMID 1333955, 1644792, 2550068, 2841328, 7612269, 7890667 and 24 more]; PRKCD [PMID 1333955, 1644792, 2550068, 2841328, 7499357, 7612269 and 29 more]; PRKCE [PMID 1333955, 1644792, 2550068, 2841328, 7612269, 7890667 and 20 more]; PRKCG [PMID 1333955, 1644792, 2550068, 2841328, 7890667, 8407970 and 15 more]; PRKCH [PMID 1333955, 1644792, 2550068, 2841328, 7890667, 8407970 and 14 more]; PRKCI; PRKCQ [PMID 1333955, 1644792, 2550068, 2841328, 7612269, 7890667 and 22 more]; PRKCZ [PMID 7612269, 8034732, 11048639, 11118617, 11395409, 16861033].
Each of PLCD1, PLCE1, PLCZ1 changes the state of ITPR1, ITPR2 [PMID 1333955, 1644792, 2550068, 2841328, 7890667, 8407970 and 14 more]; ITPR3 [PMID 1333955, 1644792, 2550068, 2841328, 7890667, 8288584 and 17 more]; PRKCA [PMID 1333955, 1644792, 2550068, 2841328, 7890667, 8407970 and 21 more]; PRKCB [PMID 1333955, 1644792, 2550068, 2841328, 7890667, 8387275 and 19 more]; PRKCD, PRKCE, PRKCH, PRKCQ [PMID 1333955, 1644792, 2550068, 2841328, 7890667, 8407970 and 14 more]; PRKCG [PMID 1333955, 1644792, 2550068, 2841328, 7890667, 8407970 and 15 more]; PRKCI, PRKCZ.
PLCD4 changes the state of ITPR1, ITPR2 [PMID 11413485, 15037625, 15140260, 17429043]; ITPR3 [PMID 8288584, 9065781, 11413485, 15037625, 15140260, 17429043 and 1 more]; PRKCA, PRKCB, PRKCD, PRKCE, PRKCG, PRKCH, PRKCI, PRKCQ, PRKCZ.
PLCG1 changes the state of ITPR1, ITPR2 [PMID 1333955, 1644792, 2550068, 2841328, 7612269, 7890667 and 18 more]; ITPR3 [PMID 1333955, 1644792, 2550068, 2841328, 7612269, 7890667 and 21 more]; PRKCA [PMID 1319997, 1333955, 1644792, 1708307, 2550068, 2558572 and 62 more]; PRKCB [PMID 1319997, 1333955, 1644792, 1708307, 2550068, 2558572 and 54 more]; PRKCD [PMID 1319997, 1333955, 1644792, 1708307, 2550068, 2558572 and 63 more]; PRKCE [PMID 1319997, 1333955, 1644792, 1708307, 2550068, 2558572 and 54 more]; PRKCG [PMID 1319997, 1333955, 1644792, 1708307, 2550068, 2558572 and 45 more]; PRKCH [PMID 1319997, 1333955, 1644792, 1708307, 2550068, 2558572 and 42 more]; PRKCI; PRKCQ [PMID 1319997, 1333955, 1644792, 1708307, 2550068, 2558572 and 56 more]; PRKCZ [PMID 7612269, 8034732, 11048639, 11118617, 11395409, 16861033].
PLCG2 changes the state of ITPR1, ITPR2 [PMID 1333955, 1374290, 1376928, 1599430, 1644792, 1705565 and 26 more]; ITPR3 [PMID 1333955, 1374290, 1376928, 1599430, 1644792, 1705565 and 29 more]; PRKCA [PMID 1319997, 1333955, 1334462, 1374290, 1376928, 1599430 and 71 more]; PRKCB [PMID 1319997, 1333955, 1334462, 1374290, 1376928, 1599430 and 63 more]; PRKCD [PMID 1319997, 1333955, 1334462, 1374290, 1376928, 1599430 and 72 more]; PRKCE [PMID 1319997, 1333955, 1334462, 1374290, 1376928, 1599430 and 63 more]; PRKCG [PMID 1319997, 1333955, 1374290, 1376928, 1599430, 1644792 and 51 more]; PRKCH [PMID 1319997, 1333955, 1374290, 1376928, 1599430, 1644792 and 48 more]; PRKCI; PRKCQ [PMID 1319997, 1333955, 1334462, 1374290, 1376928, 1599430 and 65 more]; PRKCZ [PMID 1334462, 2196173, 7612269, 8034732, 11048639, 11118617 and 3 more].
PLCL1 changes the state of ITPR1, ITPR2, ITPR3, PRKCA, PRKCB, PRKCD, PRKCE, PRKCG, PRKCH, PRKCI, PRKCQ, PRKCZ.
1-phosphatidyl-1D-myo-inositol 4,5-bisphosphate is consumed under control of PLCB1 [PMID 11672421, 11752597, 15219998, 15343367, 17376402]; PLCB2 [PMID 1644792, 11672421, 11752597, 15219998, 15343367, 17376402]; PLCB3, PLCB4 [PMID 1644792, 2167438, 7607669, 7612006, 7633416, 7789993 and 21 more]; PLCD1 [PMID 1644792, 2167438, 7607669, 7612006, 7633416, 7789993 and 17 more]; PLCD4, PLCE1, PLCL1, PLCZ1 [PMID 1644792, 2167438, 7607669, 7612006, 7633416, 7789993 and 16 more]; PLCG1 [PMID 1644792, 2167438, 7486687, 7607669, 7612006, 7633416 and 27 more]; PLCG2 [PMID 1644792, 2167438, 7607669, 7612006, 7633416, 7789993 and 26 more].
1-phosphatidyl-1D-myo-inositol 4,5-bisphosphate is used to produce 1D-myo-inositol 1,4,5-trisphosphate [PMID 7486687, 10579907, 11399424, 11672421, 11752597, 13678960 and 5 more]; diglyceride [PMID 1644792, 2167438, 7486687, 7607669, 7612006, 7633416 and 28 more].
Each of PLCB1, PLCB2 controls production of 1D-myo-inositol 1,4,5-trisphosphate [PMID 1319997, 1328213, 1708307, 2558572, 3144974, 7683662 and 35 more]; diglyceride [PMID 7612269, 8034732, 11048639, 11118617, 11395409, 11672421 and 4 more].
PLCB3 controls production of 1D-myo-inositol 1,4,5-trisphosphate [PMID 1319997, 1328213, 1708307, 2558572, 3144974, 7683662 and 35 more]; diglyceride [PMID 1644792, 2167438, 7607669, 7612006, 7612269, 7633416 and 25 more].
PLCB4 controls production of 1D-myo-inositol 1,4,5-trisphosphate [PMID 11672421, 11752597, 15219998, 15343367, 17376402]; diglyceride [PMID 1644792, 2167438, 7607669, 7612006, 7612269, 7633416 and 25 more].
Each of PLCD1, PLCD4, PLCE1, PLCL1, PLCZ1 controls production of 1D-myo-inositol 1,4,5-trisphosphate; diglyceride [PMID 1644792, 2167438, 7607669, 7612006, 7633416, 7789993 and 16 more].
PLCG1 controls production of 1D-myo-inositol 1,4,5-trisphosphate [PMID 1319997, 1708307, 2558572, 3144974, 7486687, 8050374 and 34 more]; diglyceride [PMID 1644792, 2167438, 7486687, 7607669, 7612006, 7612269 and 31 more].
PLCG2 controls production of 1D-myo-inositol 1,4,5-trisphosphate [PMID 1319997, 1708307, 2558572, 3144974, 8125934, 8316840 and 28 more]; diglyceride [PMID 1334462, 1644792, 2167438, 2196173, 7607669, 7612006 and 31 more].
Found in complexes with one another: GNA11, HRH1.
Found in complexes with one another: GNA14, HRH1.
Found in complexes with one another: GNAQ, HRH1.
Found in complexes with one another: GNB1, HRH1.
Found in complexes with one another: GNB2, HRH1.
Found in complexes with one another: GNB3, HRH1.
Found in complexes with one another: GNB4, HRH1.
Found in complexes with one another: GNB5, HRH1.
Found in complexes with one another: GNG10, HRH1.
Found in complexes with one another: GNG12, HRH1.
Found in complexes with one another: GNG2, HRH1.
Found in complexes with one another: GNG3, HRH1.
Found in complexes with one another: GNG4, HRH1.
Found in complexes with one another: GNG5, HRH1.
Found in complexes with one another: GNG7, HRH1.
Found in complexes with one another: GNG8, HRH1.
Found in complexes with one another: GNGT2, HRH1.

Genes (41): GNA11, GNA14, GNAQ, GNB1, GNB2, GNB3, GNB4, GNB5, GNG10, GNG12, GNG2, GNG3, GNG4, GNG5, GNG7, GNG8, GNGT2, HRH1, ITPR1, ITPR2, ITPR3, PLCB1, PLCB2, PLCB3, PLCB4, PLCD1, PLCD4, PLCE1, PLCG1, PLCG2, PLCL1, PLCZ1, PRKCA, PRKCB, PRKCD, PRKCE, PRKCG, PRKCH, PRKCI, PRKCQ, PRKCZ
Small molecules (6): 1-phosphatidyl-1D-myo-inositol 4,5-bisphosphate; 1D-myo-inositol 1,4,5-trisphosphate; GTP(4-); diglyceride; fexofenadine; histamine

Pathway: Histamine H1 receptor mediated signaling pathway